Type: protein
Organism: Homo sapiens

Targets:
[this protein] is a component of AP-1/clathrin vescicle (complex). PMID 23103167
[this protein] is a component of AP-2/clathrin vescicle (complex). PMID 24789820
[this protein] is a component of AP-3/clathrin vescicle (complex). PMID 23103167

Regulator: CLTA
Identifier: P09496
Protein name: Clathrin light chain A